Mir877 (MGI:MGI:3718567)
GO-CAM causal activity model. Organism: Mus musculus.

Annotated activities:
- Mir877 acts causally upstream of or within ossification [direct assay: PMID 25751060]